Gprasp2 (MGI:MGI:2442071)
Organism: Mus musculus
Type: Gene Ontology causal activity model

Annotated activities:
- Gprasp2 has G protein-coupled receptor binding [sequence orthology: GO_REF:0000008]
- Gprasp2 has amyloid-beta binding [direct assay: PMID 9173930]
- Gprasp2 acts causally upstream of or within hematopoietic stem cell homeostasis [mutant phenotype: PMID 26880577]
Other statements:
- Gprasp2 (located in nucleus) [sequence orthology: GO_REF:0000008]